rnhA
Escherichia coli K-12 MG1655, RegulonDB 14.5

Location: 235535-236002, reverse strand
Promoter sequences: the transcription start is the capital letter

Genes in order:
1. rnhA (b0214): ribonuclease HI

Transcription units:
- rnhA, from promoter rnhAp, start -39 from rnhA, sequence tcgagaacgatctggcgtgtaattgcagtgctcatagcggtcatttatgtcagacttgtcGttttacagttcgattcaatt. Weak evidence, PMID 2987244.
